Text mining of the figure suggests these Homo sapiens genes: MST1, SMO, LATS1, GLI1, SOX2, FOXM1, MYC, FASN, NANOG, LRP5

Caption: Crosstalk Between Lipid Metabolism and Oncogenic Signaling Pathways in CSCs. This schematic summarizes how lipid metabolic pathways intersect with key oncogenic signaling cascades—including Notch, Wnt, Hippo, and Hedgehog—to regulate cancer stem cell (CSC) properties such as self-renewal, therapy resistance, epithelial–mesenchymal transition (EMT), and metabolic plasticity. In the Notch pathway, SCD1-mediated lipid desaturation supports Notch1–Hes1 signaling, maintains redox balance through NADPH production, and enhances FAO via upregulation of CPT1A and ACOX1. Wnt signaling is amplified by SCD1-driven MUFA synthesis, which stabilizes LRP5/6 and boosts canonical β-catenin signaling, while non-canonical Wnt signaling activates the PI3K–AKT–YAP/TAZ axis, contributing to resistance. Hippo signaling is modulated through SCD1-dependent lipid composition, which stabilizes nuclear YAP/TAZ activity; feedback from LATS2/p53 suppresses cholesterol synthesis via SREBP inhibition, and the mevalonate (MVA) pathway enhances YAP/TAZ signaling. Hedgehog signaling relies on cholesterol-mediated activation of SMO and downstream Gli1 transcription; depletion of cholesterol impairs this process, and non-canonical SMO signaling activates AMPK, suppressing lipid biosynthetic regulators like FASN and SREBP1. These pathways collectively illustrate the mechanistic basis by which lipid metabolism reinforces CSC functions and contributes to tumor aggressiveness
Paper: Lipid metabolism in cancer stem cells: reprogramming, mechanisms, crosstalk, and therapeutic approaches. Haksoo Lee, et al. Cell Oncol (Dordr). 2025 Oct;48(5). PMC12528255, F2
Pathway figure: Crosstalk Between Lipid Metabolism and Oncogenic Signaling Pathways in CSCs
